Target: SLC2A4
Organism: Homo sapiens
Identifier: P14672
Protein name: Solute carrier family 2, facilitated glucose transporter member 4

Regulation collected from pathway and interaction resources:
- PPARG (Peroxisome proliferator-activated receptor gamma) activates (majority of sources) or inhibits SLC2A4 [SPIKE; PMID 17317207, 18391971]
- SGK1 (Serine/threonine-protein kinase Sgk1) activates SLC2A4 [PhosphoSite, REACH, SIGNOR, dbPTM, iPTMnet, phosphoELM; PMID 17382906, 32470053]
- AKT2 (RAC-beta serine/threonine-protein kinase) acts on SLC2A4 [HPRD, PhosphoPoint, SPIKE; PMID 11500317]
- MEF2A (Myocyte-specific enhancer factor 2A) activates SLC2A4 [SPIKE, Wang; PMID 17317207]
- NFIC (Nuclear factor 1 C-type) acts on SLC2A4 [SPIKE; PMID 9571041]
- Signalling regulators without a cited paper, each activates SLC2A4: ARF6, LEP [Wang]; PIK3CA [Cui2007, Wang]; RAB10 [KEGG]
- Signalling regulators without a cited paper, each inhibits SLC2A4: HDAC5 [Wang]
- MEF2A (Myocyte-specific enhancer factor 2A) induces transcription of SLC2A4 [DoRothEA-A, ExTRI, GEREDB, HOCOMOCO, HTRI, HTRIdb, JASPAR, NTNU.Curated, PAZAR, SIGNOR, TFactS, TRRUST, DoRothEA confidence A; PMID 11718554, 12097321, 12641495, 14630949, 15111488, 15294043, 15364617, 16105857, 16985263, 17164432, 18198354, 18326493, 18647882, 19321702, 21233771, 22079207, 22496345, 23899560, 24326422, 7545962, 9571041, 9603935]
- CEBPA (CCAAT/enhancer-binding protein alpha) induces transcription of SLC2A4 [ExTRI, GEREDB, NTNU.Curated, TFactS; PMID 12641495, 16754198, 18408001, 20698834, 23647459]
- PPARG (Peroxisome proliferator-activated receptor gamma) represses transcription of SLC2A4 [ARACNe-GTEx, ExTRI, GEREDB, NTNU.Curated, TRRUST, DoRothEA confidence A; PMID 12777391, 12777397, 16096283, 16670091, 20406953]
- FOXO1 (Forkhead box protein O1) induces transcription of SLC2A4 [ExTRI, NTNU.Curated; PMID 12414908, 16670091, 17317207]
- PPARA (Peroxisome proliferator-activated receptor alpha) induces transcription of SLC2A4 [ExTRI, GEREDB, NTNU.Curated; PMID 15665064, 18037994, 22100307]
- HDAC5 (Histone deacetylase 5) represses transcription of SLC2A4 [TRRUST; PMID 22991226, 23899560]
- KLF15 (Krueppel-like factor 15) induces transcription of SLC2A4 [ExTRI, GEREDB, TFactS; PMID 12097321, 12426306]
- MEF2C (Myocyte-specific enhancer factor 2C) induces transcription of SLC2A4 [ExTRI, Pavlidis2021; PMID 11274399, 9603935]
- MYOD1 (Myoblast determination protein 1) induces transcription of SLC2A4 [ExTRI, NTNU.Curated; PMID 11718554, 18326493]
- NR1H4 (Bile acid receptor) induces transcription of SLC2A4 [ExTRI, GEREDB, NTNU.Curated; PMID 16670091, 18769028]
- SREBF1 (Sterol regulatory element-binding protein 1) induces transcription of SLC2A4 [ARACNe-GTEx, ExTRI, GEREDB, NTNU.Curated, TFactS, DoRothEA confidence A; PMID 16787385, 22735681]
- TP53 (Cellular tumor antigen p53) represses transcription of SLC2A4 [ExTRI, SIGNOR; PMID 15059920, 27692180]
- GATA6 (Transcription factor GATA-6) induces transcription of SLC2A4 [ExTRI, NTNU.Curated; PMID 22100307]
- HDAC4 (Histone deacetylase 4) induces transcription of SLC2A4 [TRRUST; PMID 23899560]
- MLXIPL (Carbohydrate-responsive element-binding protein) induces transcription of SLC2A4 [ExTRI, NTNU.Curated; PMID 23831548]
- MYC (Myc proto-oncogene protein) induces transcription of SLC2A4 [DoRothEA-A, HTRI, HTRIdb, RegNetwork, TRED, DoRothEA confidence A; PMID 12695333]
- NFIC (Nuclear factor 1 C-type) induces transcription of SLC2A4 [DoRothEA-A, PAZAR, RegNetwork, TRED, DoRothEA confidence A; PMID 9571041]
- POU4F2 (POU domain, class 4, transcription factor 2) induces transcription of SLC2A4 [GOA; PMID 26670484]
- PPARD (Peroxisome proliferator-activated receptor delta) induces transcription of SLC2A4 [ExTRI, NTNU.Curated; PMID 18037994]
- PPARGC1A (Peroxisome proliferator-activated receptor gamma coactivator 1-alpha) induces transcription of SLC2A4 [KEGG, SIGNOR; PMID 17609368]
- RXRA (Retinoic acid receptor RXR-alpha) represses transcription of SLC2A4 [ExTRI, NTNU.Curated; PMID 12777391]
- SLC2A4RG (SLC2A4 regulator) induces transcription of SLC2A4 [TRRUST, DoRothEA confidence D; PMID 14630949]
- Transcription factors without a cited paper, each induces transcription of SLC2A4: NFIA [TFactS]
- hsa-miR-223-3p targets the mRNA of SLC2A4 [miRTarBase; PMID 20080987]
- hsa-miR-93 targets the mRNA of SLC2A4 [miRTarBase; PMID 23493574]
- Small molecules without a cited paper, each acts on SLC2A4: 2733335, 36462, 5291, 5743 [CancerDrugsDB]
- Phosphorylation at Ser274 by SGK1 [PhosphoSite, REACH, SIGNOR, dbPTM, phosphoELM; PMID 17382906, 32470053]
- Binding partners, no direction known: ACAP1 [InnateDB, Wang; PMID 17664335]; CLTC [InnateDB, Wang; PMID 17664335]; DAXX [HPRD, IntAct, Lit-BM-17, SPIKE; PMID 11842083, 17145710]; PPARGC1B [KEGG]; UBE2I [HPRD, SPIKE; PMID 11842083, 16713569]

Intercellular roles and location: cell surface, extracellular, intracellular, plasma membrane, plasma membrane transmembrane, receptor, transmembrane, transporter
SIGNOR pathways: Glycolysis and Gluconeogenesis
NetPath pathways: Leptin